Nuclear Envelope Breakdown

Organism: Homo sapiens
Source: Reactome R-HSA-2980766; GO: mitotic nuclear membrane disassembly (GO:0007077)

Parent pathway: Mitotic Prophase
Contains the pathways:
- Activation of NIMA Kinases NEK9, NEK6, NEK7
- Depolymerization of the Nuclear Lamina
- Nuclear Pore Complex (NPC) Disassembly

The nuclear envelope breakdown (NEBD) happens in late prophase of mitosis and involves disassembly of the nuclear pore complex, depolymerization of the nuclear lamina, and clearance of nuclear envelope from chromatin. NEBD allows mitotic spindle microtubules to access condensed chromosomes at kinetochores and enables nuclear division and segregation of genetic material to two daughter cells. For a recent review, please refer to Guttinger et al. 2009.
In mitotic prophase, chromatin detaches from the nuclear envelope, and this contributes to the nuclear envelope breakdown. VRK1 (and possibly VRK2) mediated phosphorylation of BANF1 (BAF), a protein that simultaneously interacts with DNA, LEM-domain inner nuclear membrane proteins, and lamins (Zheng et al. 2000, Shumaker et al. 2001, Haraguchi et al. 2001, Mansharamani and Wilson 2005, Brachner et al. 2005) is considered to be one of the key steps in the detachment of the nuclear envelope from chromatin (Bengtsson and Wilson 2006, Nichols et al. 2006, Gorjanacz et al. 2007).
References, PMID: 19234477

Steps:

Step 1: VRK1/VRK2 phosphorylate BANF1
In mitotic prophase, chromatin detaches from the nuclear envelope, and this contributes to the nuclear envelope breakdown. VRK1 (and possibly VRK2) mediated phosphorylation of BANF1 (BAF), a protein that simultaneously interacts with DNA, LEM-domain inner nuclear membrane proteins, and lamins (Zheng et al. 2000, Shumaker et al. 2001, Haraguchi et al. 2001, Mansharamani and Wilson 2005, Brachner et al. 2005) is considered to be one of the key steps in the detachment of the nuclear envelope from chromatin (Bengtsson and Wilson 2006, Nichols et al. 2006, Gorjanacz et al. 2007).
BANF1 (BAF i.e. barrier-to-autointegration factor) is a DNA-binding protein that was initially discovered as a regulator of retroviral integration (Lee and Craigie 1994, Lee and Craigie 1998). BANF1 (BAF) binds DNA non-specifically as a homodimer (Zheng et al. 2000). Proteins of the inner nuclear membrane that possess a LEM domain, TMPO (LAP2beta), EMD (emerin), LEMD3 (MAN1) and LEMD2 (LEM2), form three-way complexes with BANF1 and lamins - intermediary filaments of the nucleoplasm (Shumaker et al. 2001, Holaska et al. 2003, Mansharamani and Wilson 2005, Brachner et al. 2005). These complexes are thought to be important for the structure of the nuclear lamina and also enable attachment of chromatin to the nuclear envelope (Haraguchi et al. 2001, Dechat et al. 2004).
In mitosis, VRK1 (and to a lesser extent VRK2) serine/threonine kinase phosphorylates BANF1 (BAF) on serine residue S4 and threonine residues T2 and T3 (Nichols et al. 2006, Gorjanacz et al. 2007, Asencio et al. 2012). Only VRK2 isoform VRK2-2 which can localize to the nucleus (Blanco et al. 2006) is annotated as BANF1 kinase. Phosphorylated BANF1 (BAF) dissociates from chromatin and the inner nuclear membrane proteins (Bengtsson and Wilson 2006), allowing chromatin to detach from the nuclear envelope.
VRK1 and VRK2 are autophosphorylated but not all autophosphorylation sites have been mapped and the impact of autophosphorylation on catalytic activity has not been determined.
Reaction: 6 ATP [nucleoplasm] + EMD/TMPO/LEMD3/LEMD2:Lamin filaments:BANF1:Chromatin [nuclear envelope] => 6 ADP [nucleoplasm] + EMD/TMPO/LEMD3/LEMD2:Lamin filaments [nuclear envelope] + p-T2.T3,S4-BANF1 homodimer [nucleoplasm] + Chromatin [chromosome]
Catalysed by: VRK1/VRK2 [nucleoplasm], protein serine/threonine kinase activity (EC 2.7.11.-)
Where:
  EMD/TMPO/LEMD3/LEMD2:Lamin filaments:BANF1:Chromatin = complex of EMD/ TMPO/ LEMD3/ LEMD2, Chromatin, BANF1 homodimer, Lamin filaments
  EMD/ TMPO/ LEMD3/ LEMD2 = any of EMD, TMPO-1, LEMD3(1-911), LEMD2
  Chromatin = any of Sister Centromere, Sister Chromatid
  BANF1 homodimer = complex of 2 BANF1
  EMD/TMPO/LEMD3/LEMD2:Lamin filaments = complex of EMD/ TMPO/ LEMD3/ LEMD2, Lamin filaments
  p-T2.T3,S4-BANF1 homodimer = complex of 2 p-S4-BANF1
  p-S4-BANF1: with O-phospho-L-threonine at 2, O-phospho-L-threonine at 3, O-phospho-L-serine at 4
  VRK1/VRK2 = any of VRK1, VRK2-2
References, PMID: 16704422, 15546916, 15681850, 7937898, 11285238, 11792822, 16495336, 9465049, 16371512, 16339967, 22770216, 12493765, 17170708, 10908652
Leads on, in another pathway, to: Depolymerization of lamin filaments after PKC-mediated phosphorylation (in Depolymerization of the Nuclear Lamina)

Members (sub-pathways included) (53): AAAS, BANF1, CCNB1, CCNB2, CDK1, CNEP1R1, CTDNEP1, EMD, LEMD2, LEMD3, LMNA, LMNB1, LPIN1, LPIN2, LPIN3, NDC1, NEK6, NEK7, NEK9, NUP107, NUP133, NUP153, NUP155, NUP160, NUP188, NUP205, NUP210, NUP214, NUP35, NUP37, NUP42, NUP43, NUP50, NUP54, NUP58, NUP62, NUP85, NUP88, NUP93, NUP98, PLK1, POM121, POM121C, PRKCA, PRKCB, RAE1, RANBP2, SEC13, SEH1L, TMPO, TPR, VRK1, VRK2